tpcn2 (ZFIN:ZDB-GENE-061103-202)
Organism: Danio rerio
Type: Gene Ontology causal activity model

Annotated activities:
- tpcn2 acts causally upstream of or within calcium-mediated signaling [mutant phenotype: PMID 28390800]
- tpcn2 acts causally upstream of or within regulation of myotome development [mutant phenotype: PMID 28390800]
- tpcn2 acts causally upstream of or within skeletal myofibril assembly [mutant phenotype: PMID 28390800]